OptFlux repository model iLB1027: Biosynthesis of steroids: Steroid synthesis
Organism: an organism that the file does not name
5 reactions and 7 genes.
The model file names no subsystems; reactions are grouped by the subsystem or pathway that their identifiers have in BiGG, VMH, KEGG or MetaCyc, so a group may be only a fragment of its pathway.

reaction | equation | compartment | EC | gene rule | PMID
Episterol desaturase | H+ + Oxygen + NADPH + Episterol => NADP+ + 5-Dehydroepisterol + 2 H2O | cytoplasm | - | G_300379 | -
Dehydroepisterol desaturase (C-22 sterol desaturase) | NADP+ + 5-Dehydroepisterol => 5,7,22,24(28)-Ergostatetraenol + H+ + NADPH | cytoplasm | - | G_305753 | -
5,7,22,24(28)-Ergostatetraenol reductase (delta24(24(1))-sterol reductase) | 5,7,22,24(28)-Ergostatetraenol + H+ + NADPH => NADP+ + Ergosterol | cytoplasm | - | G_306669 | -
Brassicasterol synthesis | H+ + NADPH + Ergosterol => NADP+ + Brassicasterol | cytoplasm | - | G_307201 and G_305753 | -
Methylenecycloartenol oxidase | 3 H+ + 3 Oxygen + 3 NADPH + 24-Methylenecycloartanol => 3 NADP+ + CO2 + Cycloeucalenol + 4 H2O | cytoplasm | - | (G_311676 and G_302687) and G_303850 | -